# Spermidine export protein mdtJ (mdtJ, PA1541)

Organism: Pseudomonas aeruginosa PAO1
Location: Cell inner membrane; Multi-pass membrane protein
General function: Involved in spermidine transmembrane transporter activity
Specific function: Catalyzes the excretion of spermidine. Can also confer resistance to deoxycholate and SDS